diphenylcresyl phosphate
Mus musculus, Comparative Toxicogenomics Database, MeSH C001082

Diphenylcresyl phosphate results in decreased activity of protein:
- Ces1c, Ces1e, Ces1f, Ces1g, Ces2a (PMID 24597639)
